quercetin 3-O-beta-D-glucoside + H2O = quercetin + beta-D-glucose
Rhea reaction RHEA:69655

Left side:
- quercetin 3-O-beta-D-glucoside [quercetin 3-O-β-D-glucopyranoside(1−)]: CHEBI:144437; formula C21H19O12, charge -1; SMILES O=c1c(O[C@@H]2O[C@H](CO)[C@@H](O)[C@H](O)[C@H]2O)c(-c2ccc(O)c(O)c2)oc2cc([O-])cc(O)c12
- H2O [water]: CHEBI:15377; formula H2O, charge 0; SMILES O
Right side:
- quercetin [quercetin-7-olate]: CHEBI:57694; formula C15H9O7, charge -1; SMILES O=c1c(O)c(-c2ccc(O)c(O)c2)oc2cc([O-])cc(O)c12
- beta-D-glucose [β-D-glucose]: CHEBI:15903; formula C6H12O6, charge 0; SMILES OC[C@H]1O[C@@H](O)[C@H](O)[C@@H](O)[C@@H]1O
Reaction SMILES (left to right): O=C1C(O[C@@H]2O[C@H](CO)[C@@H](O)[C@H](O)[C@H]2O)=C(C2=CC=C(O)C(O)=C2)OC2=C1C(O)=CC([O-])=C2.[H]O[H]>>O=C1C(O)=C(C2=CC(O)=C(O)C=C2)OC2=C1C(O)=CC([O-])=C2.OC[C@H]1O[C@@H](O)[C@H](O)[C@@H](O)[C@@H]1O
Status: approved, chemically balanced.
Gene Ontology function: GO:0008422 beta-glucosidase activity
Cross-references: MetaCyc RXN-13789
Comment: Published in: "The configurations at the anomeric carbon of the reaction products of some digestive carbohydrases." Semenza, G., Curtius, H.-C., Raunhardt, O. & Muller, M. (1969) Carbohydr. Res.10, 417-428.

Enzymes curated in Swiss-Prot (4 proteins, 4 organisms):
- Homo sapiens (Human): LCT, Lactase/phlorizin hydrolase (P09848; physiological direction left-to-right; experimental; PMID:12594539)
- Ovis aries (Sheep): LCT, Lactase/phlorizin hydrolase (W5PLZ6; physiological direction left-to-right; experimental; PMID:12594539)
- Oryctolagus cuniculus (Rabbit): LCT, Lactase/phlorizin hydrolase (P09849; physiological direction left-to-right; by similarity)
- Rattus norvegicus (Rat): Lct, Lactase/phlorizin hydrolase (Q02401; physiological direction left-to-right; by similarity)

Literature: PMID:11106409, PMID:12594539, PMID:10692580
